STMN4 (stathmin-like 4)
Signalling relations curated in SPIKE. Organism: Homo sapiens.

Interacts with: PHIP (IP) [PMID 16169070]; IMMT (IP) [PMID 16169070, 16713569]